Gene set: PHOSPHATE_ACQUISITION
Species: Arabidopsis thaliana
Database: PlantGSEA
Description: phosphate acquisition
Collection: other

Genes (13):
PAP19 PAP12 VSP2 PAP10 PAP6 PAP23 PAP5 PAP18 VSP1 PAP25 PAP11 PAP21 PAP26
